A biochemical reaction

Equation
L-Tryptophan + [Reduced NADPH---hemoprotein reductase] + Oxygen <=> N-Hydroxy-L-tryptophan + [Oxidized NADPH---hemoprotein reductase] + H2O

Compounds
- H2O (C00001, H2O)
- Oxygen (C00007, O2)
- L-Tryptophan (C00078, C11H12N2O2)
- [Reduced NADPH---hemoprotein reductase] (C03024)
- [Oxidized NADPH---hemoprotein reductase] (C03161)
- N-Hydroxy-L-tryptophan (C19716, C11H12N2O3)

Substrate-product pairs
- L-Tryptophan / N-Hydroxy-L-tryptophan (RC00365)

The reaction described above: L-tryptophan,[reduced NADPH---hemoprotein reductase]:oxygen oxidoreductase (N-hydroxylating)
KEGG reaction R09583

Enzymes
- tryptophan N-monooxygenase (EC 1.14.14.156)
- Transferred to 1.14.14.156 (EC 1.14.13.125)

Comment
- the first step of three-step reaction (see R08160, R09583+R09584+R09585)

Cross-references
- RHEA: 25008
